Organism: Bordetella petrii (strain ATCC BAA-461 / DSM 12804 / CCUG 43448 / CIP 107267 / Se-1111R)

Sub-pathway: (S)-malate from isocitrate
Step 2 of 2: Malate synthase G, gene glcB (Bpet4866), UniProt A9IHH4, EC 2.3.3.9
  glyoxylate + acetyl-CoA + H2O = (S)-malate + CoA + H(+) [RHEA:18181]
  Cofactors: Mg(2+)
  Location: Cytoplasm
  Evidence for the pathway: by sequence model

Pathway: glyoxylate cycle (carbohydrate metabolism) in Bordetella petrii (strain ATCC BAA-461 / DSM 12804 / CCUG 43448 / CIP 107267 / Se-1111R).
